SBML model, repository biomodels-net/path2models: Cytokine-cytokine receptor interaction (part 3 of 3)

Organism: Homo sapiens
Annotated as: KEGG hsa04060

Model of “Cytokine-cytokine receptor interaction” in “Homo sapiens (human)”
Cytokines are soluble extracellular proteins or glycoproteins that are crucial intercellular regulators and mobilizers of cells engaged in innate as well as adaptive inflammatory host defenses, cell growth, differentiation, cell death, angiogenesis, and development and repair processes aimed at the restoration of homeostasis. Cytokines are released by various cells in the body, usually in response to an activating stimulus, and they induce responses through binding to specific receptors on the cell surface of target cells. Cytokines can be grouped by structure into different families and their receptors can likewise be grouped.
Original Entry
KGML comment: “Creation date: Mar 8, 2011 10:50:11 +0900 (GMT+09:00)”
KGML version was: 0.71

- CCL14: symbol qual_CCL14; KEGG hsa:6358; GeneID 6358; OMIM:601392; Ensembl ENSG00000213494; UniProt Q16627 CCL14; hgnc HGNC:10612. Original Kegg Entry Description for “CCL14, CC-1, CC-3, CKB1, FLJ16015, HCC-1, HCC-1(1-74), HCC-1/HCC-3, HCC-3, MCIF, NCC-2, NCC2, SCYA14, SCYL2, SY14”: chemokine (C-C motif) ligand 14
- CCL5: symbol qual_CCL5; KEGG hsa:6352; GeneID 6352; OMIM:187011; Ensembl ENSG00000161570; UniProt P13501 CCL5; UniProt D0EI67; hgnc HGNC:10632. Original Kegg Entry Description for “CCL5, D17S136E, MGC17164, RANTES, SCYA5, SISd, TCP228”: chemokine (C-C motif) ligand 5
- CCL7: symbol qual_CCL7; KEGG hsa:6354; GeneID 6354; OMIM:158106; Ensembl ENSG00000108688; UniProt P80098 CCL7; hgnc HGNC:10634. Original Kegg Entry Description for “CCL7, FIC, MARC, MCP-3, MCP3, MGC138463, MGC138465, NC28, SCYA6, SCYA7”: chemokine (C-C motif) ligand 7
- CCL13: symbol qual_CCL13; KEGG hsa:6357; GeneID 6357; OMIM:601391; Ensembl ENSG00000181374; UniProt Q99616 CCL13; hgnc HGNC:10611. Original Kegg Entry Description for “CCL13, CKb10, MCP-4, MGC17134, NCC-1, NCC1, SCYA13, SCYL1”: chemokine (C-C motif) ligand 13
- CCL3: symbol qual_CCL3; KEGG hsa:414062; KEGG hsa:6348; KEGG hsa:6349; GeneID 414062; GeneID 6348; GeneID 6349; OMIM:609468; OMIM:182283. Original Kegg Entry Description for “CCL3L3, 464.2, D17S1718, LD78, LD78BETA, MGC12815, SCYA3L, SCYA3L1”: chemokine (C-C motif) ligand 3-like 3 Description for “CCL3, G0S19-1, LD78ALPHA, MIP-1-alpha, MIP1A, SCYA3”: chemokine (C-C motif) ligand 3 Description for “CCL3L1, 464.2, D17S1718, G0S19-2, LD78, LD78BETA, MGC104178, MGC12815, MGC182017, MIP1AP, SCYA3L, SCYA3L1”: chemokine (C-C motif) ligand 3-like 1
- CCL4: symbol qual_CCL4; KEGG hsa:388372; KEGG hsa:6351; KEGG hsa:9560; GeneID 388372; GeneID 6351; GeneID 9560; OMIM:610757; OMIM:182284. Original Kegg Entry Description for “CCL4L2, AT744.2, CCL4L, SCYA4L”: chemokine (C-C motif) ligand 4-like 2 Description for “CCL4, ACT2, AT744.1, G-26, HC21, LAG-1, LAG1, MGC104418, MGC126025, MGC126026, MIP-1-beta, MIP1B, MIP1B1, SCYA2, SCYA4”: chemokine (C-C motif) ligand 4 Description for “CCL4L1, AT744.2, CCL4L, LAG-1, LAG1, SCYA4L”: chemokine (C-C motif) ligand 4-like 1
- CCL2: symbol qual_CCL2; KEGG hsa:6347; GeneID 6347; OMIM:158105; Ensembl ENSG00000108691; UniProt P13500 CCL2; hgnc HGNC:10618. Original Kegg Entry Description for “CCL2, GDCF-2, HC11, HSMCR30, MCAF, MCP-1, MCP1, MGC9434, SCYA2, SMC-CF”: chemokine (C-C motif) ligand 2
- CCL21: symbol qual_CCL21; KEGG hsa:6366; GeneID 6366; OMIM:602737; Ensembl ENSG00000137077; UniProt O00585 CCL21; UniProt Q6ICR7 CCL21; hgnc HGNC:10620. Original Kegg Entry Description for “CCL21, 6Ckine, CKb9, ECL, MGC34555, SCYA21, SLC, TCA4”: chemokine (C-C motif) ligand 21
- CCL19: symbol qual_CCL19; KEGG hsa:6363; GeneID 6363; OMIM:602227; Ensembl ENSG00000172724; UniProt Q99731 CCL19; UniProt Q6IBD6; hgnc HGNC:10617. Original Kegg Entry Description for “CCL19, CKb11, ELC, MGC34433, MIP-3b, MIP3B, SCYA19”: chemokine (C-C motif) ligand 19
- CCL22: symbol qual_CCL22; KEGG hsa:6367; GeneID 6367; OMIM:602957; Ensembl ENSG00000102962; UniProt O00626 CCL22; hgnc HGNC:10621. Original Kegg Entry Description for “CCL22, ABCD-1, DC/B-CK, MDC, MGC34554, SCYA22, STCP-1”: chemokine (C-C motif) ligand 22
- CCL17: symbol qual_CCL17; KEGG hsa:6361; GeneID 6361; OMIM:601520; Ensembl ENSG00000102970; UniProt Q92583 CCL17; hgnc HGNC:10615. Original Kegg Entry Description for “CCL17, A-152E5.3, ABCD-2, MGC138271, MGC138273, SCYA17, TARC”: chemokine (C-C motif) ligand 17
- CCL25: symbol qual_CCL25; KEGG hsa:6370; GeneID 6370; OMIM:602565; Ensembl ENSG00000131142; UniProt O15444 CCL25; UniProt A6NI52 CCL25; hgnc HGNC:10624. Original Kegg Entry Description for “CCL25, Ckb15, MGC150327, SCYA25, TECK”: chemokine (C-C motif) ligand 25
- CCL20: symbol qual_CCL20; KEGG hsa:6364; GeneID 6364; OMIM:601960; Ensembl ENSG00000115009; UniProt P78556 CCL20; hgnc HGNC:10619. Original Kegg Entry Description for “CCL20, CKb4, LARC, MIP-3a, MIP3A, SCYA20, ST38”: chemokine (C-C motif) ligand 20
- CCL1: symbol qual_CCL1; KEGG hsa:6346; GeneID 6346; OMIM:182281; Ensembl ENSG00000108702; UniProt P22362 CCL1; hgnc HGNC:10609. Original Kegg Entry Description for “CCL1, I-309, P500, SCYA1, SISe, TCA3”: chemokine (C-C motif) ligand 1
- CX3CR1: symbol qual_CX3CR1; KEGG hsa:1524; GeneID 1524; OMIM:601470; Ensembl ENSG00000168329; UniProt P49238 CX3CR1; hgnc HGNC:2558. Original Kegg Entry Description for “CX3CR1, CCRL1, CMKBRL1, CMKDR1, GPR13, GPRV28, V28”: chemokine (C-X3-C motif) receptor 1
- XCR1: symbol qual_XCR1; KEGG hsa:2829; GeneID 2829; OMIM:600552; Ensembl ENSG00000173578; UniProt P46094 XCR1; UniProt Q502V0; UniProt Q689E2; hgnc HGNC:1625. Original Kegg Entry Description for “XCR1, CCXCR1, GPR5”: chemokine (C motif) receptor 1
- CXCR6: symbol qual_CXCR6; KEGG hsa:10663; GeneID 10663; OMIM:605163; Ensembl ENSG00000172215; UniProt O00574 CXCR6; UniProt A0N0N3; hgnc HGNC:16647. Original Kegg Entry Description for “CXCR6, BONZO, CD186, STRL33, TYMSTR”: chemokine (C-X-C motif) receptor 6
- CXCR5: symbol qual_CXCR5; KEGG hsa:643; GeneID 643; OMIM:601613; Ensembl ENSG00000160683; UniProt P32302 CXCR5; UniProt A0N0R2; UniProt A8K647; UniProt Q2YD84. Original Kegg Entry Description for “CXCR5, BLR1, CD185, MDR15, MGC117347”: chemokine (C-X-C motif) receptor 5
- CXCR4: symbol qual_CXCR4; KEGG hsa:7852; GeneID 7852; OMIM:162643; Ensembl ENSG00000121966; UniProt P61073 CXCR4; hgnc HGNC:2561. Original Kegg Entry Description for “CXCR4, CD184, D2S201E, FB22, HM89, HSY3RR, LAP3, LCR1, LESTR, NPY3R, NPYR, NPYRL, NPYY3R, WHIM”: chemokine (C-X-C motif) receptor 4
- CXCR3: symbol qual_CXCR3; KEGG hsa:2833; GeneID 2833; OMIM:300574; Ensembl ENSG00000186810; UniProt P49682 CXCR3; hgnc HGNC:4540. Original Kegg Entry Description for “CXCR3, CD182, CD183, CKR-L2, CMKAR3, GPR9, IP10-R, Mig-R, MigR”: chemokine (C-X-C motif) receptor 3
- CXCR1: symbol qual_CXCR1; KEGG hsa:3577; GeneID 3577; OMIM:146929; Ensembl ENSG00000163464; UniProt P25024 CXCR1; hgnc HGNC:6026. Original Kegg Entry Description for “CXCR1, C-C, C-C-CKR-1, CD128, CD181, CDw128a, CKR-1, CMKAR1, IL8R1, IL8RA, IL8RBA”: chemokine (C-X-C motif) receptor 1
- CXCR2: symbol qual_CXCR2; KEGG hsa:3579; GeneID 3579; OMIM:146928; Ensembl ENSG00000180871; UniProt P25025 CXCR2; UniProt Q53PC4; hgnc HGNC:6027. Original Kegg Entry Description for “CXCR2, CD182, CDw128b, CMKAR2, IL8R2, IL8RA, IL8RB”: chemokine (C-X-C motif) receptor 2
- CX3CL1: symbol qual_CX3CL1; KEGG hsa:6376; GeneID 6376; OMIM:601880; Ensembl ENSG00000006210; UniProt P78423 CX3CL1; UniProt A0N0N7; hgnc HGNC:10647. Original Kegg Entry Description for “CX3CL1, ABCD-3, C3Xkine, CXC3, CXC3C, NTN, NTT, SCYD1, fractalkine, neurotactin”: chemokine (C-X3-C motif) ligand 1
- XCL2: symbol qual_XCL2; KEGG hsa:6846; GeneID 6846; OMIM:604828; Ensembl ENSG00000143185; UniProt Q9UBD3 XCL2; hgnc HGNC:10646. Original Kegg Entry Description for “XCL2, SCM-1b, SCM1B, SCYC2”: chemokine (C motif) ligand 2
- XCL1: symbol qual_XCL1; KEGG hsa:6375; GeneID 6375; OMIM:600250; Ensembl ENSG00000143184; UniProt P47992 XCL1; hgnc HGNC:10645. Original Kegg Entry Description for “XCL1, ATAC, LPTN, LTN, SCM-1, SCM-1a, SCM1, SCM1A, SCYC1”: chemokine (C motif) ligand 1
- CXCL14: symbol qual_CXCL14; KEGG hsa:9547; GeneID 9547; OMIM:604186; Ensembl ENSG00000145824; UniProt O95715 CXCL14; hgnc HGNC:10640. Original Kegg Entry Description for “CXCL14, BMAC, BRAK, KEC, KS1, MGC10687, MIP-2g, MIP2G, NJAC, SCYB14”: chemokine (C-X-C motif) ligand 14
- PF4: symbol qual_PF4; KEGG hsa:5196; KEGG hsa:5197; GeneID 5196; GeneID 5197; OMIM:173460; OMIM:173461; Ensembl ENSG00000163737; Ensembl ENSG00000109272. Original Kegg Entry Description for “PF4, CXCL4, MGC138298, PF-4, SCYB4”: platelet factor 4 Description for “PF4V1, CXCL4L1, CXCL4V1, PF4-ALT, PF4A, SCYB4V1”: platelet factor 4 variant 1
- CXCL16: symbol qual_CXCL16; KEGG hsa:58191; GeneID 58191; OMIM:605398; Ensembl ENSG00000161921; UniProt Q9H2A7 CXCL16; hgnc HGNC:16642. Original Kegg Entry Description for “CXCL16, CXCLG16, SR-PSOX, SRPSOX”: chemokine (C-X-C motif) ligand 16
- CXCL13: symbol qual_CXCL13; KEGG hsa:10563; GeneID 10563; OMIM:605149; Ensembl ENSG00000156234; UniProt O43927 CXCL13; UniProt Q53X90; hgnc HGNC:10639. Original Kegg Entry Description for “CXCL13, ANGIE, ANGIE2, BCA-1, BCA1, BLC, BLR1L, SCYB13”: chemokine (C-X-C motif) ligand 13
- CXCL12: symbol qual_CXCL12; KEGG hsa:6387; GeneID 6387; OMIM:600835; Ensembl ENSG00000107562; UniProt P48061 CXCL12; hgnc HGNC:10672. Original Kegg Entry Description for “CXCL12, IRH, PBSF, SCYB12, SDF1, SDF1A, SDF1B, TLSF, TPAR1”: chemokine (C-X-C motif) ligand 12
- CXCL11: symbol qual_CXCL11; KEGG hsa:6373; GeneID 6373; OMIM:604852; Ensembl ENSG00000169248; UniProt O14625 CXCL11; hgnc HGNC:10638. Original Kegg Entry Description for “CXCL11, H174, I-TAC, IP-9, IP9, MGC102770, SCYB11, SCYB9B, b-R1”: chemokine (C-X-C motif) ligand 11
- CXCL10: symbol qual_CXCL10; KEGG hsa:3627; GeneID 3627; OMIM:147310; Ensembl ENSG00000169245; UniProt P02778 CXCL10; hgnc HGNC:10637. Original Kegg Entry Description for “CXCL10, C7, IFI10, INP10, IP-10, SCYB10, crg-2, gIP-10, mob-1”: chemokine (C-X-C motif) ligand 10
- CXCL9: symbol qual_CXCL9; KEGG hsa:4283; GeneID 4283; OMIM:601704; Ensembl ENSG00000138755; UniProt Q07325 CXCL9; hgnc HGNC:7098. Original Kegg Entry Description for “CXCL9, CMK, Humig, MIG, SCYB9, crg-10”: chemokine (C-X-C motif) ligand 9
- IL8: symbol qual_IL8; KEGG hsa:3576; GeneID 3576; OMIM:146930; Ensembl ENSG00000169429; UniProt P10145 CXCL8; hgnc HGNC:6025. Original Kegg Entry Description for “IL8, CXCL8, GCP-1, GCP1, LECT, LUCT, LYNAP, MDNCF, MONAP, NAF, NAP-1, NAP1”: interleukin 8
- CXCL6: symbol qual_CXCL6; KEGG hsa:6372; GeneID 6372; OMIM:138965; Ensembl ENSG00000124875; UniProt P80162 CXCL6; hgnc HGNC:10643. Original Kegg Entry Description for “CXCL6, CKA-3, GCP-2, GCP2, SCYB6”: chemokine (C-X-C motif) ligand 6 (granulocyte chemotactic protein 2)
- PPBP: symbol qual_PPBP; KEGG hsa:5473; GeneID 5473; OMIM:121010; Ensembl ENSG00000163736; UniProt P02775 PPBP; hgnc HGNC:9240. Original Kegg Entry Description for “PPBP, B-TG1, Beta-TG, CTAP-III, CTAP3, CTAPIII, CXCL7, LA-PF4, LDGF, MDGF, NAP-2, PBP, SCAR10, SCYB7, TC1, TC2, TGB, TGB1, THBGB, THBGB1”: pro-platelet basic protein (chemokine (C-X-C motif) ligand 7)
- CXCL5: symbol qual_CXCL5; KEGG hsa:6374; GeneID 6374; OMIM:600324; Ensembl ENSG00000163735; UniProt P42830 CXCL5; UniProt Q6I9S7; hgnc HGNC:10642. Original Kegg Entry Description for “CXCL5, ENA-78, SCYB5”: chemokine (C-X-C motif) ligand 5
- TNFRSF1A: symbol qual_TNFRSF1A; KEGG hsa:7132; GeneID 7132; OMIM:191190; Ensembl ENSG00000067182; UniProt P19438 TNFRSF1A; hgnc HGNC:11916. Original Kegg Entry Description for “TNFRSF1A, CD120a, FPF, MGC19588, TBP1, TNF-R, TNF-R-I, TNF-R55, TNFAR, TNFR1, TNFR55, TNFR60, p55, p55-R, p60”: tumor necrosis factor receptor superfamily, member 1A
- TNFRSF1B: symbol qual_TNFRSF1B; KEGG hsa:7133; GeneID 7133; OMIM:191191; Ensembl ENSG00000028137; UniProt P20333 TNFRSF1B; hgnc HGNC:11917. Original Kegg Entry Description for “TNFRSF1B, CD120b, TBPII, TNF-R-II, TNF-R75, TNFBR, TNFR1B, TNFR2, TNFR80, p75, p75TNFR”: tumor necrosis factor receptor superfamily, member 1B
- NGFR: symbol qual_NGFR; KEGG hsa:4804; GeneID 4804; OMIM:162010; Ensembl ENSG00000064300; UniProt P08138 NGFR; hgnc HGNC:7809. Original Kegg Entry Description for “NGFR, CD271, Gp80-LNGFR, TNFRSF16, p75(NTR), p75NTR”: nerve growth factor receptor
- TNFRSF21: symbol qual_TNFRSF21; KEGG hsa:27242; GeneID 27242; OMIM:605732; Ensembl ENSG00000146072; UniProt O75509 TNFRSF21; UniProt B3KMB6; hgnc HGNC:13469. Original Kegg Entry Description for “TNFRSF21, BM-018, CD358, DR6, MGC31965”: tumor necrosis factor receptor superfamily, member 21
- TNFRSF12A: symbol qual_TNFRSF12A; KEGG hsa:51330; GeneID 51330; OMIM:605914; Ensembl ENSG00000006327; UniProt Q9NP84 TNFRSF12A; hgnc HGNC:18152. Original Kegg Entry Description for “TNFRSF12A, CD266, FN14, TWEAKR”: tumor necrosis factor receptor superfamily, member 12A
- TNFRSF25: symbol qual_TNFRSF25; KEGG hsa:8718; GeneID 8718; OMIM:603366; Ensembl ENSG00000215788; UniProt Q93038 TNFRSF25; hgnc HGNC:11910. Original Kegg Entry Description for “TNFRSF25, APO-3, DDR3, DR3, LARD, TNFRSF12, TR3, TRAMP, WSL-1, WSL-LR”: tumor necrosis factor receptor superfamily, member 25
- TNFRSF11A: symbol qual_TNFRSF11A; KEGG hsa:8792; GeneID 8792; OMIM:603499; Ensembl ENSG00000141655; UniProt Q9Y6Q6 TNFRSF11A; hgnc HGNC:11908. Original Kegg Entry Description for “TNFRSF11A, CD265, FEO, LOH18CR1, ODFR, OFE, OPTB7, OSTS, PDB2, RANK, TRANCER”: tumor necrosis factor receptor superfamily, member 11a, NFKB activator
- TNFSF12: symbol qual_TNFSF12; KEGG hsa:8742; GeneID 8742; OMIM:602695; Ensembl ENSG00000239697; UniProt O43508 TNFSF12; UniProt Q4ACW9; hgnc HGNC:11927. Original Kegg Entry Description for “TNFSF12, APO3L, DR3LG, MGC129581, MGC20669, TWEAK”: tumor necrosis factor (ligand) superfamily, member 12
- TNFRSF10C: symbol qual_TNFRSF10C; KEGG hsa:8794; GeneID 8794; OMIM:603613; Ensembl ENSG00000173535; UniProt O14798 TNFRSF10C; hgnc HGNC:11906. Original Kegg Entry Description for “TNFRSF10C, CD263, DCR1, DCR1-TNFR, LIT, MGC149501, MGC149502, TRAIL-R3, TRAILR3, TRID”: tumor necrosis factor receptor superfamily, member 10c, decoy without an intracellular domain
- TNFRSF11B: symbol qual_TNFRSF11B; KEGG hsa:4982; GeneID 4982; OMIM:602643; Ensembl ENSG00000164761; UniProt O00300 TNFRSF11B; hgnc HGNC:11909. Original Kegg Entry Description for “TNFRSF11B, MGC29565, OCIF, OPG, TR1”: tumor necrosis factor receptor superfamily, member 11b
- TNFRSF10B: symbol qual_TNFRSF10B; KEGG hsa:8795; GeneID 8795; OMIM:603612; Ensembl ENSG00000120889; UniProt O14763 TNFRSF10B; UniProt Q7Z2I8; hgnc HGNC:11905. Original Kegg Entry Description for “TNFRSF10B, CD262, DR5, KILLER, KILLER/DR5, TRAIL-R2, TRAILR2, TRICK2, TRICK2A, TRICK2B, TRICKB, ZTNFR9”: tumor necrosis factor receptor superfamily, member 10b
- TNFSF10: symbol qual_TNFSF10; KEGG hsa:8743; GeneID 8743; OMIM:603598; Ensembl ENSG00000121858; UniProt P50591 TNFSF10; UniProt A1Y9B3 TNFSF10; UniProt Q6IBA9; hgnc HGNC:11925. Original Kegg Entry Description for “TNFSF10, APO2L, Apo-2L, CD253, TL2, TRAIL”: tumor necrosis factor (ligand) superfamily, member 10
- TNFRSF10A: symbol qual_TNFRSF10A; KEGG hsa:8797; GeneID 8797; OMIM:603611; Ensembl ENSG00000104689; UniProt O00220 TNFRSF10A; hgnc HGNC:11904. Original Kegg Entry Description for “TNFRSF10A, APO2, CD261, DR4, MGC9365, TRAILR-1, TRAILR1”: tumor necrosis factor receptor superfamily, member 10a
- TNFRSF10D: symbol qual_TNFRSF10D; KEGG hsa:8793; GeneID 8793; OMIM:603614; Ensembl ENSG00000173530; UniProt Q9UBN6 TNFRSF10D; hgnc HGNC:11907. Original Kegg Entry Description for “TNFRSF10D, CD264, DCR2, TRAIL-R4, TRAILR4, TRUNDD”: tumor necrosis factor receptor superfamily, member 10d, decoy with truncated death domain
- TNFSF15: symbol qual_TNFSF15; KEGG hsa:9966; GeneID 9966; OMIM:604052; Ensembl ENSG00000181634; UniProt O95150 TNFSF15; hgnc HGNC:11931. Original Kegg Entry Description for “TNFSF15, MGC129934, MGC129935, TL1, TL1A, VEGI, VEGI192A”: tumor necrosis factor (ligand) superfamily, member 15
- TNF: symbol qual_TNF; KEGG hsa:7124; GeneID 7124; OMIM:191160; Ensembl ENSG00000232810; UniProt P01375 TNF; UniProt C1K3N5; UniProt Q5STB3; hgnc HGNC:11892. Original Kegg Entry Description for “TNF, DIF, TNF-alpha, TNFA, TNFSF2”: tumor necrosis factor
- CXCL3: symbol qual_CXCL3; KEGG hsa:2921; GeneID 2921; OMIM:139111; Ensembl ENSG00000163734; UniProt P19876 CXCL3; hgnc HGNC:4604. Original Kegg Entry Description for “CXCL3, CINC-2b, GRO3, GROg, MIP-2b, MIP2B, SCYB3”: chemokine (C-X-C motif) ligand 3
- CXCL2: symbol qual_CXCL2; KEGG hsa:2920; GeneID 2920; OMIM:139110; Ensembl ENSG00000081041; UniProt P19875 CXCL2; hgnc HGNC:4603. Original Kegg Entry Description for “CXCL2, CINC-2a, GRO2, GROb, MGSA-b, MIP-2a, MIP2, MIP2A, SCYB2”: chemokine (C-X-C motif) ligand 2
- CXCL1: symbol qual_CXCL1; KEGG hsa:2919; GeneID 2919; OMIM:155730; Ensembl ENSG00000163739; UniProt P09341 CXCL1; hgnc HGNC:4602. Original Kegg Entry Description for “CXCL1, FSP, GRO1, GROa, MGSA, MGSA-a, NAP-3, SCYB1”: chemokine (C-X-C motif) ligand 1 (melanoma growth stimulating activity, alpha)
- TNFSF11: symbol qual_TNFSF11; KEGG hsa:8600; GeneID 8600; OMIM:602642; Ensembl ENSG00000120659; UniProt O14788 TNFSF11; UniProt Q5T9Y4; UniProt Q54A98; hgnc HGNC:11926. Original Kegg Entry Description for “TNFSF11, CD254, ODF, OPGL, OPTB2, RANKL, TRANCE, hRANKL2, sOdf”: tumor necrosis factor (ligand) superfamily, member 11
- CXCR7: symbol qual_CXCR7; KEGG hsa:57007; GeneID 57007; OMIM:610376; Ensembl ENSG00000144476; UniProt P25106 ACKR3; hgnc HGNC:23692. Original Kegg Entry Description for “CXCR7, CMKOR1, GPR159, RDC1”: chemokine (C-X-C motif) receptor 7
- undefined: symbol qual_undefined; KEGG hsa:3572; KEGG hsa:3570. Original Kegg Entry This species is a group, consisting of 2 components: IL6ST IL6R

Logical rules
- CXCR2: 
   inputs: CXCL1 (activates)
- CXCR2: 
   inputs: CXCL2 (activates)
- CXCR2: 
   inputs: CXCL3 (activates)
- CXCR2: 
   inputs: CXCL5 (activates)
- CXCR2: 
   inputs: PPBP (activates)
- CXCR2: 
   inputs: CXCL6 (activates)
- CXCR2: 
   inputs: IL8 (activates)
- CXCR1: 
   inputs: CXCL6 (activates)
- CXCR1: 
   inputs: IL8 (activates)
- CXCR3: 
   inputs: CXCL9 (activates)
- CXCR3: 
   inputs: CXCL10 (activates)
- CXCR3: 
   inputs: CXCL11 (activates)
- CXCR4: 
   inputs: CXCL12 (activates)
- CXCR5: 
   inputs: CXCL13 (activates)
- CXCR6: 
   inputs: CXCL16 (activates)
- XCR1: 
   inputs: XCL1 (activates)
- XCR1: 
   inputs: XCL2 (activates)
- CX3CR1: 
   inputs: CX3CL1 (activates)
- CCR8: 
   inputs: CCL1 (activates)
- CCR6: 
   inputs: CCL20 (activates)
- CCR9: 
   inputs: CCL25 (activates)
- CCR4: 
   inputs: CCL17 (activates)
- CCR4: 
   inputs: CCL22 (activates)
- CCR7: 
   inputs: CCL19 (activates)
- CCR7: 
   inputs: CCL21 (activates)
- CCR2: 
   inputs: CCL2 (activates)
- CCR5: 
   inputs: CCL4 (activates)
- CCR5: 
   inputs: CCL3 (activates)
- CCR2: 
   inputs: CCL13 (activates)
- CCR3: 
   inputs: CCL13 (activates)
- CCR2: 
   inputs: CCL7 (activates)
- CCR1: 
   inputs: CCL7 (activates)
- CCR5: 
   inputs: CCL5 (activates)
- CCR1: 
   inputs: CCL5 (activates)
- CCR3: 
   inputs: CCL5 (activates)
- CCR1: 
   inputs: CCL14 (activates)
- CCR1: 
   inputs: CCL16 (activates)
- CCR1: 
   inputs: CCL23 (activates)
- CCR1: 
   inputs: CCL15 (activates)
- CCR3: 
   inputs: CCL15 (activates)
- CCR3: 
   inputs: CCL8 (activates)
- CCR3: 
   inputs: CCL11 (activates)
- CCR3: 
   inputs: CCL24 (activates)
- CCR3: 
   inputs: CCL26 (activates)
- CCR3: 
   inputs: CCL28 (activates)
- CCR10: 
   inputs: CCL28 (activates)
- CCR10: 
   inputs: CCL27 (activates)
- undefined: 
   inputs: IL6 (activates)
- undefined: 
   inputs: IL11 (activates)
- undefined: 
   inputs: OSM (activates)
- undefined: 
   inputs: OSM (activates)
- undefined: 
   inputs: LIF (activates)
- undefined: 
   inputs: CNTF (activates)
- undefined: 
   inputs: CLCF1 (activates)
- undefined: 
   inputs: CTF1 (activates)
- CSF3R: 
   inputs: CSF3 (activates)
- LEPR: 
   inputs: LEP (activates)
- undefined: 
   inputs: IL4 (activates)
- undefined: 
   inputs: IL13 (activates)
- undefined: 
   inputs: IL12 (activates)
- undefined: 
   inputs: IL23A (activates)
- undefined: 
   inputs: CSF2 (activates)
- undefined: 
   inputs: IL3 (activates)
- undefined: 
   inputs: IL5 (activates)
- undefined: 
   inputs: IL2 (activates)
- undefined: 
   inputs: IL2 (activates)
- undefined: 
   inputs: IL4 (activates)
- undefined: 
   inputs: IL7 (activates)
- undefined: 
   inputs: IL9 (activates)
- undefined: 
   inputs: IL15 (activates)
- undefined: 
   inputs: IL21 (activates)
- undefined: 
   inputs: TSLP (activates)
- EPOR: 
   inputs: EPO (activates)
- GHR: 
   inputs: GH1 (activates)
- GHR: 
   inputs: GH2 (activates)
- PRLR: 
   inputs: PRL (activates)
- MPL: 
   inputs: TPO (activates)
- PDGFRA: 
   inputs: PDGFC (activates)
- PDGFRA: 
   inputs: PDGFA (activates)
- undefined: 
   inputs: PDGFA (activates)
- PDGFRA: 
   inputs: PDGFB (activates)
- undefined: 
   inputs: PDGFB (activates)
- PDGFRB: 
   inputs: PDGFB (activates)
- PDGFRB: 
   inputs: PLEKHO2 (activates)
- FLT1: 
   inputs: VEGFB (activates)
- FLT1: 
   inputs: VEGFA (activates)
- KDR: 
   inputs: VEGFA (activates)
- KDR: 
   inputs: VEGFC (activates)
- FLT4: 
   inputs: VEGFC (activates)
- MET: 
   inputs: HGF (activates)
- EGFR: 
   inputs: EGF (activates)
- CSF1R: 
   inputs: CSF1 (activates)
- KIT: 
   inputs: KITLG (activates)
- FLT3: 
   inputs: FLT3LG (activates)
- undefined: 
   inputs: IFNA (activates)
- undefined: 
   inputs: IFNB1 (activates)
- undefined: 
   inputs: IFNW1 (activates)
- undefined: 
   inputs: IFNK (activates)
- undefined: 
   inputs: IFNE (activates)
- undefined: 
   inputs: IFNG (activates)
- undefined: 
   inputs: IL10 (activates)
- IL20RA: 
   inputs: IL19 (activates)
- IL20RA: 
   inputs: IL20 (activates)
- IL22RA1: 
   inputs: IL20 (activates)
- IL20RA: 
   inputs: IL24 (activates)
- IL22RA1: 
   inputs: IL24 (activates)
- undefined: 
   inputs: IL22 (activates)
- IL22RA2: 
   inputs: IL22 (activates)
- undefined: 
   inputs: IL28A (activates)
- undefined: 
   inputs: IL28B (activates)
- undefined: 
   inputs: IL29 (activates)
- TNFRSF10A: 
   inputs: TNFSF10 (activates)
- TNFRSF10B: 
   inputs: TNFSF10 (activates)
- TNFRSF10C: 
   inputs: TNFSF10 (activates)
- TNFRSF10D: 
   inputs: TNFSF10 (activates)
- TNFRSF11B: 
   inputs: TNFSF10 (activates)
- TNFRSF11B: 
   inputs: TNFSF11 (activates)
- TNFRSF11A: 
   inputs: TNFSF11 (activates)
- TNFRSF12A: 
   inputs: TNFSF12 (activates)
- TNFRSF1B: 
   inputs: TNF (activates)
- TNFRSF1A: 
   inputs: TNF (activates)
- TNFRSF1B: 
   inputs: LTA (activates)
- TNFRSF1A: 
   inputs: LTA (activates)
- LTBR: 
   inputs: LTA (activates)
- TNFRSF14: 
   inputs: LTA (activates)
- LTBR: 
   inputs: LTB (activates)
- LTBR: 
   inputs: TNFSF14 (activates)
- TNFRSF14: 
   inputs: TNFSF14 (activates)
- TNFRSF6B: 
   inputs: TNFSF14 (activates)
- TNFRSF6B: 
   inputs: FASLG (activates)
- FAS: 
   inputs: FASLG (activates)
- CD40: 
   inputs: CD40LG (activates)
- CD27: 
   inputs: CD70 (activates)
- TNFRSF8: 
   inputs: TNFSF8 (activates)
- TNFRSF9: 
   inputs: TNFSF9 (activates)
- TNFRSF4: 
   inputs: TNFSF4 (activates)
- TNFRSF18: 
   inputs: TNFSF18 (activates)
- TNFRSF17: 
   inputs: TNFSF13 (activates)
- TNFRSF13B: 
   inputs: TNFSF13 (activates)
- TNFRSF17: 
   inputs: TNFSF13B (activates)
- TNFRSF13B: 
   inputs: TNFSF13B (activates)
- TNFRSF13C: 
   inputs: TNFSF13B (activates)
- EDAR: 
   inputs: EDA (activates)
- EDA2R: 
   inputs: EDA (activates)
- undefined: 
   inputs: TGFB1 (activates)
- undefined: 
   inputs: TGFB2 (activates)
- undefined: 
   inputs: TGFB3 (activates)
- undefined: 
   inputs: INHBA (activates)
- undefined: 
   inputs: INHBA (activates)
- undefined: 
   inputs: INHBA (activates)
- undefined: 
   inputs: INHBA (activates)
- undefined: 
   inputs: INHBB (activates)
- undefined: 
   inputs: INHBB (activates)
- undefined: 
   inputs: INHBB (activates)
- undefined: 
   inputs: INHBB (activates)
- undefined: 
   inputs: INHBC (activates)
- undefined: 
   inputs: INHBC (activates)
- undefined: 
   inputs: INHBC (activates)
- undefined: 
   inputs: INHBC (activates)
- undefined: 
   inputs: INHBE (activates)
- undefined: 
   inputs: INHBE (activates)
- undefined: 
   inputs: INHBE (activates)
- undefined: 
   inputs: INHBE (activates)
- undefined: 
   inputs: AMH (activates)
- undefined: 
   inputs: BMP2 (activates)
- undefined: 
   inputs: BMP2 (activates)
- undefined: 
   inputs: BMP2 (activates)
- undefined: 
   inputs: BMP7 (activates)
- undefined: 
   inputs: GDF5 (activates)
- IL17RA: 
   inputs: IL17A (activates)
- IL17RB: 
   inputs: IL17B (activates)
- IL17RB: 
   inputs: IL25 (activates)
- undefined: 
   inputs: IL1A (activates)
- undefined: 
   inputs: IL1A (activates)
- undefined: 
   inputs: IL1B (activates)
- undefined: 
   inputs: IL1B (activates)
- undefined: 
   inputs: IL18 (activates)
- CXCR7: 
   inputs: CXCL11 (activates)
- CXCR7: 
   inputs: CXCL12 (activates)